Organism: Brucella anthropi (strain ATCC 49188 / DSM 6882 / CCUG 24695 / JCM 21032 / LMG 3331 / NBRC 15819 / NCTC 12168 / Alc 37) (Ochrobactrum anthropi)

Sub-pathway: LL-2,6-diaminopimelate from (S)-tetrahydrodipicolinate (succinylase route)
Step 1 of 3: 2,3,4,5-tetrahydropyridine-2,6-dicarboxylate N-succinyltransferase, gene dapD (Oant_1354), UniProt A6WYL7, EC 2.3.1.117
  (S)-2,3,4,5-tetrahydrodipicolinate + succinyl-CoA + H2O = (S)-2-succinylamino-6-oxoheptanedioate + CoA [RHEA:17325]
  Location: Cytoplasm
  Evidence for the pathway: by sequence model
Step 3 of 3: Succinyl-diaminopimelate desuccinylase, gene dapE (Oant_1350), UniProt A6WYL3, EC 3.5.1.18
  N-succinyl-(2S,6S)-2,6-diaminopimelate + H2O = (2S,6S)-2,6-diaminopimelate + succinate [RHEA:22608]
  Cofactors: Zn(2+), Co(2+)
  Function: Catalyzes the hydrolysis of N-succinyl-L,L-diaminopimelic acid (SDAP), forming succinate and LL-2,6-diaminopimelate (DAP), an intermediate involved in the bacterial biosynthesis of lysine and meso-diaminopimelic acid, an essential component of bacterial cell walls.
  Evidence for the pathway: by sequence model

Sub-pathway: DL-2,6-diaminopimelate from LL-2,6-diaminopimelate
Step 1 of 1: Diaminopimelate epimerase, gene dapF (Oant_0927), UniProt A6WXE4, EC 5.1.1.7
  (2S,6S)-2,6-diaminopimelate = meso-2,6-diaminopimelate [RHEA:15393]
  Location: Cytoplasm
  Evidence for the pathway: by sequence model

Pathway: L-lysine biosynthesis via DAP pathway (amino-acid biosynthesis) in Brucella anthropi (strain ATCC 49188 / DSM 6882 / CCUG 24695 / JCM 21032 / LMG 3331 / NBRC 15819 / NCTC 12168 / Alc 37) (Ochrobactrum anthropi).
